MEMO1 family protein
KEGG ortholog K06990
Symbol: MEMO1

[Functional classification]
- KEGG Orthology (KO) > Brite Hierarchies > Protein families: signaling and cellular processes > Cytoskeleton proteins
- Cytoskeleton proteins > Eukaryotic cytoskeleton proteins > Microtubules > Tubulin-binding proteins > Others

[Genes in model organisms]
- Homo sapiens (human): MEMO1
- Mus musculus (house mouse): Memo1
- Drosophila melanogaster (fruit fly): CG8031
- Caenorhabditis elegans (nematode): memo-1
- Saccharomyces cerevisiae (budding yeast): MHO1
- Arabidopsis thaliana (thale cress): AT2G25280
- Rattus norvegicus (rat): Memo1
- Danio rerio (zebrafish): memo1
- Schizosaccharomyces pombe (fission yeast): SPOM_SPAC4H3.04C
- Oryza sativa japonica (Japanese rice): 4345209

[Cross-references]
- COG: COG1355

[References]
- Zaoui K et al. ErbB2 receptor controls microtubule capture by recruiting ACF7 to the plasma membrane of migrating cells. Proc Natl Acad Sci U S A 107:18517-22 (2010) doi:10.1073/pnas.1000975107
